Pathway figure: Reaction schemes for NAD+-consuming enzymes
Paper: Biological Functions and Therapeutic Potential of NAD+ Metabolism in Gynecological Cancers. Subin Myong, et al. Cancers (Basel). 2024 Sep;16(17). PMC11394644, F2
Automatic matches of the figure's words to Homo sapiens gene names (unchecked): CD38, SIRT1, SIRT6, SIRT3, SIRT2, SIRT4, NNMT

Caption: Reaction schemes for NAD+-consuming enzymes. A general reaction mechanism for the four types of NAD+-consuming enzymes. (A) Poly(ADP-ribosyl) polymerases (PARPs) are responsible for protein modification and DNA damage repair through their ability to form poly(ADP-ribose) (PAR) or mono(ADP-ribose) (MAR) chains. (B) Sirtuins (SIRTs) regulate various processes related to metabolism, DNA damage, inflammatory response, and general cell survival through the deacetylation of their substrates. (C) CD38 and CD157 are membrane-bound cADP-ribose synthases with glycohydrolase and ADP-ribosyl cyclase activities that regulate cell adhesion and Ca2+ signaling. (D) Nicotinamide N-methyltransferase (NNMT) utilizes the NAM produced in the salvage pathway to control histone methylation through the conversion of SAM to SAH, which simultaneously produces 1-MNAM. Created with BioRender.com accessed 15 August 2024
